Organism: Shewanella baltica (strain OS195)

Sub-pathway: S-adenosyl-L-methionine from L-methionine
Step 1 of 1: S-adenosylmethionine synthase, gene metK (Sbal195_3660), UniProt A9L1M6, EC 2.5.1.6
  L-methionine + ATP + H2O = S-adenosyl-L-methionine + phosphate + diphosphate [RHEA:21080]
  Cofactors: Mg(2+), K(+)
  Location: Cytoplasm
  Function: Catalyzes the formation of S-adenosylmethionine (AdoMet) from methionine and ATP. The overall synthetic reaction is composed of two sequential steps, AdoMet formation and the subsequent tripolyphosphate hydrolysis which occurs prior to release of AdoMet from the enzyme.
  Evidence for the pathway: by sequence model

Pathway: S-adenosyl-L-methionine biosynthesis (amino-acid biosynthesis) in Shewanella baltica (strain OS195).
